MNXR201178: reaction in the MetaNetX namespace

Reaction: diphosphate (MNXM11) + 4-hydroxybenzaldehyde (MNXM577) + NADP(+) (MNXM5) + AMP (MNXM728294) = 4-hydroxybenzoate (MNXM164) + H(+) (MNXM1) + ATP (MNXM3) + NADPH (MNXM738702)
Mass and charge balanced.
Compounds:
- diphosphate (MNXM11; chebi:33019), HO7P2, charge -3, SMILES [H]OP(=O)([O-])OP(=O)([O-])[O-]
- 4-hydroxybenzaldehyde (MNXM577; chebi:17597), C7H6O2, charge 0, SMILES O=CC1=CC=C(O)C=C1
- NADP(+) (MNXM5; chebi:58349), C21H25N7O17P3, charge -3, SMILES NC(=O)C1=CC=C[N+]([C@@H]2O[C@H](COP(=O)([O-])OP(=O)([O-])OC[C@H]3O[C@@H](N4C=NC5=C4N=CN=C5N)[C@H](OP(=O)([O-])[O-])[C@@H]3O)[C@@H](O)[C@H]2O)=C1
- AMP (MNXM728294; chebi:456215), C10H12N5O7P, charge -2, SMILES NC1=NC=NC2=C1N=CN2[C@@H]1O[C@H](COP(=O)([O-])[O-])[C@@H](O)[C@H]1O
- 4-hydroxybenzoate (MNXM164; chebi:17879), C7H5O3, charge -1, SMILES O=C([O-])C1=CC=C(O)C=C1
- H(+) (MNXM1; mnx:PROTON), H, charge 1, SMILES [H+]
- ATP (MNXM3; chebi:30616), C10H12N5O13P3, charge -4, SMILES NC1=NC=NC2=C1N=CN2[C@@H]1O[C@H](COP(=O)([O-])OP(=O)([O-])OP(=O)([O-])[O-])[C@@H](O)[C@H]1O
- NADPH (MNXM738702; chebi:57783), C21H26N7O17P3, charge -4, SMILES NC(=O)C1=CN([C@@H]2O[C@H](COP(=O)([O-])OP(=O)([O-])OC[C@H]3O[C@@H](N4C=NC5=C4N=CN=C5N)[C@H](OP(=O)([O-])[O-])[C@@H]3O)[C@@H](O)[C@H]2O)C=CC1

The same reaction in each source database:
- Rhea 68896: 4-hydroxybenzoate + NADPH + ATP + H(+) = 4-hydroxybenzaldehyde + AMP + diphosphate + NADP(+)
